Polypeptide chain elongation in Idiomarina loihiensis (strain ATCC BAA-735 / DSM 15497 / L2-TR)

Class: Protein biosynthesis

Member: Elongation factor P, gene efp (IL2276), UniProt Q5QVT8
  Location: Cytoplasm
  Function: Involved in peptide bond synthesis. Alleviates ribosome stalling that occurs when 3 or more consecutive Pro residues or the sequence PPG is present in a protein, possibly by augmenting the peptidyl transferase activity of the ribosome. Modification of Lys-34 is required for alleviation.
  Evidence for the pathway: by sequence model
